# PIK3CD+PIK3R3
Organism: Homo sapiens
Identifier: complex of O00329_Q92569

Regulation collected from pathway and interaction resources:
1. Signalling regulators without a cited paper, each activates PIK3CD+PIK3R3: CD19+CD81+CR2+IFITM1, HRAS, ICOS, KRAS, NRAS, PIK3AP1 [KEGG-MEDICUS]
2. Signalling regulators without a cited paper, each inhibits PIK3CD+PIK3R3: PTPN11, PTPN6 [KEGG-MEDICUS]

Intercellular roles and location: intracellular, receptor